Vmn1r206 (MGI:MGI:2159665)
Organism: Mus musculus
Type: Gene Ontology causal activity model

Annotated activities:
- Vmn1r206 acts causally upstream of or within response to pheromone [PMID 11802169]
- Vmn1r206 has pheromone binding [PMID 11802169]
- Vmn1r206 has pheromone receptor activity [PMID 11802169]
Other statements:
- Vmn1r206 (located in plasma membrane) [PMID 11802169]